Hypothetic schema of EP3 signaling in the migration of human cervical cancer cells
Prostaglandin E2 receptor 3 (EP3) signaling promotes migration of cervical cancer via urokinase-type plasminogen activator receptor (uPAR). Yao Ye, et al. J Cancer Res Clin Oncol. 2020;146(9):2189-2203. PMC7382663, Fig. 6

Hypothetic schema of EP3 signaling in the migration of human cervical cancer cells. Inhibiting EP3 signaling contributes to phosphorylation of extracellular signal-regulated kinases (p-ERK1/2) and translocation of p53 from the cytoplasm to the nucleus, resulting in an increased transcription of PAI-1. High expression of PAI-1 reduces uPAR cleavage (Magnussen et al. ), thus leading to decreased migration of cervical cancer cells. The EP3 signaling pathway is similar to the one that transforming growth factor-β1 (TGF-β1) induces PAI-1 gene expression via the rapid generation of reactive oxygen species (ROS), phosphorylation of ERK1/2 and the mobilization of p53 signaling (Samarakoon et al. ; Wilkins-Port et al. ). In addition, cytoplasmic p53 is decreased in the cervical cancer cells with high expression of uPAR, which is correlated with poor prognosis in overall survival rates of cervical cancer patients with advanced FIGO stages (III/IV). Therefore, we believed that EP3 signaling regulates the migration of cervical cancer cells through plasminogen activator inhibitor type 1 (PAI-1) and urokinase-type plasminogen activator receptor (uPAR)
